Regulon: FabR regulon
Species: Haemophilus parasuis SH0165
Database: RegPrecise 3
Biological process: Fatty acid biosynthesis
Effector: Unsaturated acyl-ACP; Unsaturated acyl-CoA
Regulator family: TetR
Regulator locus tag: HAPS_1805
Regulog: FabR - Pasteurellales
Regulator type: Transcription factor
Regulation mode: repressor
Size: 2 genes in 2 operons
Method: comparative genomics reconstruction; positions are relative to the first gene's start codon

Regulated operons:
Operon fabA
  Site: AGCTTACAACTGTTAGCT at -109 (score 6)
  fabA (HAPS_2242): 3-hydroxydecanoyl-[acyl-carrier-protein] dehydratase (EC 4.2.1.60)
Operon lcfH
  Sites: AGCTTACATTTGTTCGCA at -90 (score 4.7); AGCGAACATTTGTAAGCT at -37 (score 5.4)
  lcfH (HAPS_1695): putative long-chain-fatty-acid--CoA ligase
